Caption: Effects of microglia and astrocyte activation on synaptic plasticity. Microglia sense changes in synaptic microenvironment and H+ accumulation activates a series of stress responses to shift microglia into activated state. These changes promote the transcription and expression of TXNIP, key enzymes of glycolysis and proinflammatory mediators (e.g.,TNF, IL-1β, HIF-1α, and PGE2). TXNIP is closely related to oxidative stress in producing ROS to increase cytomembrane permeability. Increased expression of key enzymes in glycolysis promotes lactate production and disrupts the balance of NAD+/NADH. An imbalanced NAD+/NADH ratio activates the NMDA receptor and increases Ca2+ influx to trigger downstream inflammatory cascade. Increased concentration of proinflammatory mediators in the vicinity of synapses promotes synaptic plasticity and polarization of microglia itself. Activation of NMDA receptors, Ca2+ influx and the downstream signaling cascade are regulated by SFKs and TrKB receptors. SFKs phosphorylates NMDA receptor subunits to promotes Zn2+ entry into postsynaptic neurons through NMDA receptor channels to activate the TrKBs/ERK pathway. Phosphorylation of TrKBs/ERK promotes autophagy, apoptosis, and neuroinflammation. Astrocytes also sense the changes in synaptic microenvironment and activates the ERK/CREB signaling. Upon entering the nucleus, p-ERK activates p-CREB to initiate related gene transcription and promotes proliferation, activation, and polarization. Phosphorylation of ERK/CREB also enhances glycolysis and proinflammatory mediators, leading to the accumulation of lactate, glutamate, and serine. All together, these changes increase the excitability of postsynaptic neurons and contribute to central sensitization in neuropathic pain. TXNIP, thioredoxin interacting protein; OXPHOS, oxidative phosphorylation; ROS, reactive oxygen species; NMDAR, N-methyl-D-aspartate receptor; HIF-1α, hypoxia inducible factor-1α; TNF, tumor necrosis factor; IL-1β, interleukin-1β; PGE2, prostaglandin E2; SFK, Src family kinases; ERK, extracellular signal regulated kinase; CREB, cyclic AMP response element binding protein; LTP, long-term potentiation; Glu, glutamate; sEPSC, spontaneous excitatory postsynaptic current.
Paper: Glycometabolism Reprogramming of Glial Cells in Central Nervous System: Novel Target for Neuropathic Pain. Erliang Kong, et al. Front Immunol. 2022;13:861290. PMC9163495, F3
Pathway figure: Glycometabolism Reprogramming of Glial Cells in Central Nervous System: Novel Target for Neuropathic Pain
